Processed-Mitochondrial-Proteins (cpd27918) in ModelSEED biochemistry

Synonyms: a fully-processed mitochondrial protein

MetaCyc Processed-Mitochondrial-Proteins

Formed in:
- Mitochondrial-Preproteins <=> Peptides + Processed-Mitochondrial-Proteins (rxn18152, EC 3.4.24.64)
- H2O + MPP-processed-mitochonrial-proteins <=> Octapeptides + Processed-Mitochondrial-Proteins (rxn43060, EC 3.4.24.59)
- H2O + MPP-processed-mitochonrial-proteins <=> Processed-Mitochondrial-Proteins + Peptides-holder (rxn48539, EC 3.4.11.26)